Alpha-dystroglycan is a laminin receptor involved in PI3K/AKT signaling activation in muscle (Human)
GO-CAM causal activity model. Organism: Homo sapiens.
Gene products: AKT1, DAG1, LAMA1, LARGE1

Steps, upstream to downstream:
1. receptor ligand activity, enabled by LAMA1 [sequence similarity: GO_REF:0000024]
   input: DAG1 [GO_REF:0000024]
   occurs in: extracellular matrix (part of myotube) [GO_REF:0000024]
   part of: positive regulation of phosphatidylinositol 3-kinase/protein kinase B signal transduction (part of negative regulation of muscle cell apoptotic process) [GO_REF:0000024]
   directly positively regulates (+) step 3 (DAG1 laminin receptor activity) [sequence similarity: GO_REF:0000024]
2. glucuronosyltransferase activity, enabled by LARGE1 [direct assay: PMID 22223806]
   input: DAG1 [PMID 22223806]
   occurs in: Golgi apparatus [PMID 15661757]
   part of: protein O-linked glycosylation via mannose (part of positive regulation of phosphatidylinositol 3-kinase/protein kinase B signal transduction (part of negative regulation of muscle cell apoptotic process)) [PMID 22223806]
   directly positively regulates (+) step 3 (DAG1 laminin receptor activity) [direct assay: PMID 22223806]
3. laminin receptor activity, enabled by DAG1 [sequence similarity: GO_REF:0000024]
   occurs in: extracellular matrix (part of myotube) [GO_REF:0000024]
   part of: positive regulation of phosphatidylinositol 3-kinase/protein kinase B signal transduction (part of negative regulation of muscle cell apoptotic process) [GO_REF:0000024]
   indirectly positively regulates (+) step 4 (AKT1 protein serine/threonine kinase activity) [sequence similarity: GO_REF:0000024]
4. protein serine/threonine kinase activity, enabled by AKT1 [direct assay: PMID 10983986]
   part of: phosphatidylinositol 3-kinase/protein kinase B signal transduction (part of negative regulation of apoptotic process) [PMID 28147277]